EC 1.14.19.1: stearoyl-CoA 9-desaturase (BRENDA) (part 17 of 17)
Reaction: stearoyl-CoA + 2 ferrocytochrome b5 + O2 + 2 H+ = oleoyl-CoA + 2 ferricytochrome b5 + 2 H2O

Names used (continued):
- stearoyl-CoA desaturase; Homo sapiens, Bos taurus, Mycobacterium tuberculosis, Rattus norvegicus, Mesocricetus auratus, Mus musculus, Plasmodium falciparum, Sus scrofa, Trypanosoma brucei, Tigriopus kingsejongensis [Chong 2008, Pavan 2007, Chang 2008, Toyama 2007, Lengi 2007, Wang 2008, Paillard 2008, Melhus 2008, Goren 2008, Paton 2009, Flowers 2009, Koltun 2009a, Koltun 2009b, Koltun 2009c, Taugbol 2008, Velliquette 2009, Gratraud 2009, Reh 2008, Ramtohul 2010, Isabel 2011, Su 2010, Alloatti 2011, Ramtohul 2011, Matter 2013, Aardema 2017]
- stearoyl-CoA desaturase; further papers [Ma 2017, Jung 2016, Bai 2015, Lyn 2014]
- stearoyl-CoA desaturase 1; Bos taurus, Mus musculus, Homo sapiens, Rattus norvegicus [Chung 2007, Dobrzyn 2008a, Mar-Heyming 2008, Zhao 2007, Xin 2008, Stefan 2008, Christianson 2008, Liu 2007, Soulard 2008, Dillon 2008, Li 2009a, Chen 2008, Peter 2009, Issandou 2009, Dobrzyn 2008b, Liu 2009, Turyn 2010, Yokoyama 2012, Takahashi 2013, Aardema 2017, Rodriguez-Cuenca 2016, Poliakov 2017, Lyn 2014, Chen 2016]
- stearoyl-CoA desaturase 2; Mus musculus, Rattus norvegicus [Christianson 2008, Toyama 2007]
- stearoyl-CoA desaturase enzyme-1; Homo sapiens [Yee 2008]
- stearoyl-CoA desaturase-1; Homo sapiens, Mus musculus, Rattus norvegicus [Peter 2008, Macdonald 2009, Uto 2009a, Uto 2009b, Uto 2010, Petersson 2008, Kotronen 2009, Sampath 2009, Li 2009b, Wu 2010, Igal 2010, Stamatikos 2013, Yang 2013, Yang 2014, Nashed 2012, Sampath 2014, Koeberle 2016, Sun 2015, Iwai 2016, Yang 2017, Chen 2016, ALJohani 2017]
- stearoyl-CoA desaturase-2; Mus musculus [ALJohani 2017]
- stearoyl-CoA desaturase-3; Mus musculus [ALJohani 2017]
- stearoyl-CoA desaturase-4; Mus musculus [ALJohani 2017]
- stearoyl-CoA desaturase-5; Homo sapiens [Igal 2010, ALJohani 2017]
- stearoyl-CoA desaturase1; Rattus norvegicus [Green 2011]
- stearoyl-CoA desaturase2; Rattus norvegicus [Green 2011]
- stearoyl-coenzyme A desaturase; Bos taurus [Soyeurt 2008]
- stearoyl-coenzyme A desaturase-1; Mus musculus [Flowers 2009]
- TkSCD-1; Tigriopus kingsejongensis [Jung 2016]
- TkSCD-2; Tigriopus kingsejongensis [Jung 2016]

kcat (1/s):
- 0.5 stearoyl-acyl-carrier protein; Spinacia oleracea [Yang 1999]

Organism:
- insulin-resistent ZDF rats, Zucker diabetic fatty rats; Rattus norvegicus [Voss 2005]

KM (mM):
- 0.0105 stearoyl-CoA in 150 mM KCl, 40 mM NaF, 100 mM sodium phosphate buffer, pH 7.4, at 37°C; Rattus norvegicus [Soulard 2008]

IC50 (mM):
- 0.00012 in 150 mM KCl, 40 mM NaF, 100 mM sodium phosphate buffer, pH 7.4, at 37°C Rattus norvegicus Sterculic acid 0.00088 in 150 mM KCl, 40 mM NaF, 100 mM sodium phosphate buffer, pH 7.4, at 37°C Rattus norvegicus conjugated linoleic acid; Rattus norvegicus [Soulard 2008]

References:
[Yang 1999] Yang, Y.S.; Broadwater, J.A.; Pulver, S.C.; Fox, B.G.; Solomon, E.I. Circular dichroism and magnetic circular dichroism studies of the reduced binuclear non-heme iron site of stearoyl-ACP DELTA9-desaturase: substrate binding and comparison to ribonucleotide reductase (1999), J. Am. Chem. Soc., 121, 2770-2783.
[Voss 2005] Voss, M.D.; Beha, A.; Tennagels, N.; Tschank, G.; Herling, A.W.; Quint, M.; Gerl, M.; Metz-Weidmann, C.; Haun, G.; Korn, M. Gene expression profiling in skeletal muscle of Zucker diabetic fatty rats: implications for a role of stearoyl-CoA desaturase 1 in insulin resistance (2005), Diabetologia, 48, 2622-2630.
[Chung 2007] Chung, K.Y.; Lunt, D.K.; Kawachi, H.; Yano, H.; Smith, S.B. Lipogenesis and stearoyl-CoA desaturase gene expression and enzyme activity in adipose tissue of short- and long-fed Angus and Wagyu steers fed corn- or hay-based diets (2007), J. Anim. Sci., 85, 380-387.
[Chong 2008] Chong, M.F.; Hodson, L.; Bickerton, A.S.; Roberts, R.; Neville, M.; Karpe, F.; Frayn, K.N.; Fielding, B.A. Parallel activation of de novo lipogenesis and stearoyl-CoA desaturase activity after 3 d of high-carbohydrate feeding (2008), Am. J. Clin. Nutr., 87, 817-823.
[Dobrzyn 2008a] Dobrzyn, P.; Sampath, H.; Dobrzyn, A.; Miyazaki, M.; Ntambi, J.M. Loss of stearoyl-CoA desaturase 1 inhibits fatty acid oxidation and increases glucose utilization in the heart (2008), Am. J. Physiol. Endocrinol. Metab., 294, E357-E364.
[Mar-Heyming 2008] Mar-Heyming, R.; Miyazaki, M.; Weissglas-Volkov, D.; Kolaitis, N.A.; Sadaat, N.; Plaisier, C.; Pajukanta, P.; Cantor, R.M.; de Bruin, T.W.; Ntambi, J.M.; Lusis, A.J. Association of stearoyl-CoA desaturase 1 activity with familial combined hyperlipidemia (2008), Arterioscler. Thromb. Vasc. Biol., 28, 1193-1199.
[Zhao 2007] Zhao, H.; Serby, M.D.; Smith, H.T.; Cao, N.; Suhar, T.S.; Surowy, T.K.; Camp, H.S.; Collins, C.A.; Sham, H.L.; Liu, G. Discovery of 1-(4-phenoxypiperidin-1-yl)-2-arylaminoethanone stearoyl-CoA desaturase 1 inhibitors (2007), Bioorg. Med. Chem. Lett., 17, 3388-3391.
[Xin 2008] Xin, Z.; Zhao, H.; Serby, M.D.; Liu, B.; Liu, M.; Szczepankiewicz, B.G.; Nelson, L.T.; Smith, H.T.; Suhar, T.S.; Janis, R.S.; Cao, N.; Camp, H.S.; Collins, C.A.; Sham, H.L.; Surowy, T.K.; Liu, G. Discovery of piperidine-aryl urea-based stearoyl-CoA desaturase 1 inhibitors (2008), Bioorg. Med. Chem. Lett., 18, 4298-4302.
[Stefan 2008] Stefan, N.; Peter, A.; Cegan, A.; Staiger, H.; Machann, J.; Schick, F.; Claussen, C.D.; Fritsche, A.; Haering, H.U.; Schleicher, E. Low hepatic stearoyl-CoA desaturase 1 activity is associated with fatty liver and insulin resistance in obese humans (2008), Diabetologia, 51, 648-656.
[Pavan 2007] Pavan, E.; Duckett, S.K. Corn oil supplementation to steers grazing endophyte-free tall fescue. II. Effects on longissimus muscle and subcutaneous adipose fatty acid composition and stearoyl-CoA desaturase activity and expression (2007), J. Anim. Sci., 85, 1731-1740.
[Chang 2008] Chang, Y.; Wesenberg, G.; Bingman, C.A.; Fox, B.G. In vivo inactivation of mycobacterial integral membrane stearoyl-CoA desaturase DesA3 by a C-terminal specific degradation process (2008), J. Bacteriol., 190, 6686-6696.
[Christianson 2008] Christianson, J.L.; Nicoloro, S.; Straubhaar, J.; Czech, M.P. Stearoyl-CoA desaturase 2 is required for peroxisome proliferator-activated receptor gamma expression and adipogenesis in cultured 3T3-L1 cells (2008), J. Biol. Chem., 283, 2906-2916.
[Yee 2008] Yee, J.K.; Mao, C.S.; Hummel, H.S.; Lim, S.; Sugano, S.; Rehan, V.K.; Xiao, G.; Lee, W.N. Compartmentalization of stearoyl-CoA desaturase enzyme-1 activity in HepG2 cells (2008), J. Lipid Res., 49, 2124-2134.
[Liu 2007] Liu, G.; Lynch, J.K.; Freeman, J.; Liu, B.; Xin, Z.; Zhao, H.; Serby, M.D.; Kym, P.R.; Suhar, T.S.; Smith, H.T.; Cao, N.; Yang, R.; Janis, R.S.; Krauser, J.A.; Cepa, S.P.; Beno, D.W.; Sham, H.L.; Collins, C.A.; Surowy, T.K.; Camp, H.S. Discovery of potent, selective, orally bioavailable stearoyl-CoA desaturase 1 inhibitors (2007), J. Med. Chem., 50, 3086-3100.
[Toyama 2007] Toyama, T.; Kudo, N.; Mitsumoto, A.; Hibino, Y.; Tsuda, T.; Kawashima, Y. Stearoyl-CoA desaturase activity is elevated by the suppression of its degradation by clofibric acid in the liver of rats (2007), J. Pharmacol. Sci., 103, 383-390.
[Lengi 2007] Lengi, A.J.; Corl, B.A. Identification and characterization of a novel bovine stearoyl-CoA desaturase isoform with homology to human SCD5 (2007), Lipids, 42, 499-508.
[Wang 2008] Wang, J.; Yu, L.; Wang, H.; Gao, Y.; Schrementi, J.P.; Porter, R.K.; Yurek, D.A.; Kuo, M.; Suen, C.S.; Cao, G.; Bean, J.S.; Kauffman, R.F.; Qian, Y. Identification and characterization of hamster stearoyl-CoA desaturase isoforms (2008), Lipids, 43, 197-205.
[Paillard 2008] Paillard, F.; Catheline, D.; Duff, F.L.; Bouriel, M.; Deugnier, Y.; Pouchard, M.; Daubert, J.C.; Legrand, P. Plasma palmitoleic acid, a product of stearoyl-coA desaturase activity, is an independent marker of triglyceridemia and abdominal adiposity (2008), Nutr. Metab. Cardiovasc. Dis., 18, 436-440.
[Melhus 2008] Melhus, H.; Riserus, U.; Warensjoe, E.; Wernroth, L.; Jensevik, K.; Berglund, L.; Vessby, B.; Michaelsson, K. A high activity index of stearoyl-CoA desaturase is associated with increased risk of fracture in men (2008), Osteoporos. Int., 19, 929-934.
[Goren 2008] Goren, M.A.; Fox, B.G. Wheat germ cell-free translation, purification, and assembly of a functional human stearoyl-CoA desaturase complex (2008), Protein Expr. Purif., 62, 171-178.
[Peter 2008] Peter, A.; Weigert, C.; Staiger, H.; Rittig, K.; Cegan, A.; Lutz, P.; Machicao, F.; Haering, H.U.; Schleicher, E. Induction of stearoyl-CoA desaturase protects human arterial endothelial cells against lipotoxicity (2008), Am. J. Physiol. Endocrinol. Metab., 295, E339-E349.
[Paton 2009] Paton, C.M.; Ntambi, J.M. Biochemical and physiological function of stearoyl-CoA desaturase (2009), Am. J. Physiol. Endocrinol. Metab., 297, E28-E37.
[Soulard 2008] Soulard, P.; McLaughlin, M.; Stevens, J.; Connolly, B.; Coli, R.; Wang, L.; Moore, J.; Kuo, M.S.; LaMarr, W.A.; Ozbal, C.C.; Bhat, B.G. Development of a high-throughput screening assay for stearoyl-CoA desaturase using rat liver microsomes, deuterium labeled stearoyl-CoA and mass spectrometry (2008), Anal. Chim. Acta, 627, 105-111.
[Dillon 2008] Dillon, R.; Greig, M.J.; Bhat, B.G. Development of a novel LC/MS method to quantitate cellular stearoyl-CoA desaturase activity (2008), Anal. Chim. Acta, 627, 99-104.
[Macdonald 2009] Macdonald, M.L.; Bissada, N.; Vallance, B.A.; Hayden, M.R. Absence of stearoyl-CoA desaturase-1 does not promote DSS-induced acute colitis (2009), Biochim. Biophys. Acta, 1791, 1166-1172.
[Flowers 2009] Flowers, M.T.; Ntambi, J.M. Stearoyl-CoA desaturase and its relation to high-carbohydrate diets and obesity (2009), Biochim. Biophys. Acta, 1791, 85-91.
[Koltun 2009a] Koltun, D.O.; Parkhill, E.Q.; Vasilevich, N.I.; Glushkov, A.I.; Zilbershtein, T.M.; Ivanov, A.V.; Cole, A.G.; Henderson, I.; Zautke, N.A.; Brunn, S.A.; Mollova, N.; Leung, K.; Chisholm, J.W.; Zablocki, J. Novel, potent, selective, and metabolically stable stearoyl-CoA desaturase (SCD) inhibitors (2009), Bioorg. Med. Chem. Lett., 19, 2048-2052.
[Koltun 2009b] Koltun, D.O.; Vasilevich, N.I.; Parkhill, E.Q.; Glushkov, A.I.; Zilbershtein, T.M.; Mayboroda, E.I.; Boze, M.A.; Cole, A.G.; Henderson, I.; Zautke, N.A.; Brunn, S.A.; Chu, N.; Hao, J.; Mollova, N.; Leung, K.; Chisholm, J.W.; Zablocki, J. Orally bioavailable, liver-selective stearoyl-CoA desaturase (SCD) inhibitors (2009), Bioorg. Med. Chem. Lett., 19, 3050-3053.
[Koltun 2009c] Koltun, D.O.; Zilbershtein, T.M.; Migulin, V.A.; Vasilevich, N.I.; Parkhill, E.Q.; Glushkov, A.I.; McGregor, M.J.; Brunn, S.A.; Chu, N.; Hao, J.; Mollova, N.; Leung, K.; Chisholm, J.W.; Zablocki, J. Potent, orally bioavailable, liver-selective stearoyl-CoA desaturase (SCD) inhibitors (2009), Bioorg. Med. Chem. Lett., 19, 4070-4074.
[Uto 2009a] Uto, Y.; Ogata, T.; Harada, J.; Kiyotsuka, Y.; Ueno, Y.; Miyazawa, Y.; Kurata, H.; Deguchi, T.; Watanabe, N.; Takagi, T.; Wakimoto, S.; Okuyama, R.; Abe, M.; Kurikawa, N.; Kawamura, S.; Yamato, M.; Osumi, J. Novel and potent inhibitors of stearoyl-CoA desaturase-1. Part I: Discovery of 3-(2-hydroxyethoxy)-4-methoxy-N-[5-(3-trifluoromethylbenzyl)thiazol-2-yl]benzamide (2009), Bioorg. Med. Chem. Lett., 19, 4151-4158.
[Uto 2009b] Uto, Y.; Ogata, T.; Kiyotsuka, Y.; Miyazawa, Y.; Ueno, Y.; Kurata, H.; Deguchi, T.; Yamada, M.; Watanabe, N.; Takagi, T.; Wakimoto, S.; Okuyama, R.; Konishi, M.; Kurikawa, N.; Kono, K.; Osumi, J. Novel and potent inhibitors of stearoyl-CoA desaturase-1. Part II: Identification of 4-ethylamino-3-(2-hydroxyethoxy)-N-[5-(3-trifluoromethylbenzyl)thiazol-2-yl]benzamide and its biological evaluation (2009), Bioorg. Med. Chem. Lett., 19, 4159-4166.
[Li 2009a] Li, C.S.; Belair, L.; Guay, J.; Murgasva, R.; Sturkenboom, W.; Ramtohul, Y.K.; Zhang, L.; Huang, Z. Thiazole analog as stearoyl-CoA desaturase 1 inhibitor (2009), Bioorg. Med. Chem. Lett., 19, 5214-5217.
[Uto 2010] Uto, Y.; Ogata, T.; Kiyotsuka, Y.; Ueno, Y.; Miyazawa, Y.; Kurata, H.; Deguchi, T.; Watanabe, N.; Konishi, M.; Okuyama, R.; Kurikawa, N.; Takagi, T.; Wakimoto, S.; Ohsumi, J. Novel benzoylpiperidine-based stearoyl-CoA desaturase-1 inhibitors: Identification of 6-[4-(2-methylbenzoyl)piperidin-1-yl]pyridazine-3-carboxylic acid (2-hydroxy-2-pyridin-3-ylethyl)amide and its plasma triglyceride-lowering effects in Zucker fatty rats (2010), Bioorg. Med. Chem. Lett., 20, 341-345.
[Petersson 2008] Petersson, H.; Basu, S.; Cederholm, T.; Riserus, U. Serum fatty acid composition and indices of stearoyl-CoA desaturase activity are associated with systemic inflammation: Longitudinal analyses in middle-aged men (2008), Br. J. Nutr., 99, 1186-1189.
[Chen 2008] Chen, C.; Shah, Y.M.; Morimura, K.; Krausz, K.W.; Miyazaki, M.; Richardson, T.A.; Morgan, E.T.; Ntambi, J.M.; Idle, J.R.; Gonzalez, F.J. Metabolomics reveals that hepatic stearoyl-CoA desaturase 1 downregulation exacerbates inflammation and acute colitis (2008), Cell Metab., 7, 135-147.
[Peter 2009] Peter, A.; Weigert, C.; Staiger, H.; Machicao, F.; Schick, F.; Machann, J.; Stefan, N.; Thamer, C.; Haering, H.U.; Schleicher, E. Individual stearoyl-CoA desaturase 1 expression modulates endoplasmic reticulum stress and inflammation in human myotubes and is associated with skeletal muscle lipid storage and insulin sensitivity in vivo (2009), Diabetes, 58, 1757-1765.
[Kotronen 2009] Kotronen, A.; Seppaenen-Laakso, T.; Westerbacka, J.; Kiviluoto, T.; Arola, J.; Ruskeepaeae, A.L.; Oresic, M.; Yki-Jaervinen, H. Hepatic stearoyl-CoA desaturase (SCD)-1 activity and diacylglycerol but not ceramide concentrations are increased in the nonalcoholic human fatty liver (2009), Diabetes, 58, 203-208.
[Issandou 2009] Issandou, M.; Bouillot, A.; Brusq, J.M.; Forest, M.C.; Grillot, D.; Guillard, R.; Martin, S.; Michiels, C.; Sulpice, T.; Daugan, A. Pharmacological inhibition of stearoyl-CoA desaturase 1 improves insulin sensitivity in insulin-resistant rat models (2009), Eur. J. Pharmacol., 618, 28-36.
[Dobrzyn 2008b] Dobrzyn, A.; Dobrzyn, P. Inhibition of stearoyI-CoA desaturase by cyclic amine derivatives (2008), Expert Opin. Ther. Pat., 18, 457-460.
[Liu 2009] Liu, G. Stearoyl-CoA desaturase inhibitors: update on patented compounds (2009), Expert Opin. Ther. Pat., 19, 1169-1191.
[Taugbol 2008] Taugbol, O.; Karlengen, I.J.; Bolstad, T.; Aastveit, A.H.; Harstad, O.M. Cobalt supplied per os reduces the mammary DELTA9-desaturase index of bovine milk (2008), J. Anim. Sci., 86, 3062-3068.
[Sampath 2009] Sampath, H.; Flowers, M.T.; Liu, X.; Paton, C.M.; Sullivan, R.; Chu, K.; Zhao, M.; Ntambi, J.M. Skin-specific deletion of stearoyl-CoA desaturase-1 alters skin lipid composition and protects mice from high fat diet-induced obesity (2009), J. Biol. Chem., 284, 19961-19973.
[Li 2009b] Li, Z.Z.; Berk, M.; McIntyre, T.M.; Feldstein, A.E. Hepatic lipid partitioning and liver damage in nonalcoholic fatty liver disease: role of stearoyl-CoA desaturase (2009), J. Biol. Chem., 284, 5637-5644.
[Velliquette 2009] Velliquette, R.; Gillies, P.; Kris-Etherton, P.; Green, J.; Zhao, G.; Vanden Heuvel, J. Regulation of human stearoyl-CoA desaturase by omega-3 and omega-6 fatty acids: Implications for the dietary management of elevated serum triglycerides (2009), J. Clin. Lipidol., 3, 281-288.
[Soyeurt 2008] Soyeurt, H.; Dehareng, F.; Mayeres, P.; Bertozzi, C.; Gengler, N. Variation of DELTA9-desaturase activity in dairy cattle (2008), J. Dairy Sci., 91, 3211-3224.
[Gratraud 2009] Gratraud, P.; Huws, E.; Falkard, B.; Adjalley, S.; Fidock, D.A.; Berry, L.; Jacobs, W.R.; Baird, M.S.; Vial, H.; Kremer, L. Oleic acid biosynthesis in Plasmodium falciparum: Characterization of the stearoyl-CoA desaturase and investigation as a potential therapeutic target (2009), PLoS ONE, 4, e6889.
[Reh 2008] Reh, R.; Ozols, J.; Clement, B. Involvement of stearoyl-CoA desaturase in the reduction of amidoxime prodrugs (2008), Xenobiotica, 38, 1177-1190.
[Green 2011] Green, C.; Olson, L. Modulation of palmitate-induced endoplasmic reticulum stress and apoptosis in pancreatic beta-cells by stearoyl-CoA desaturase and Elovl6 (2011), Am. J. Physiol. Endocrinol. Metab., 300, 640-649.
[Wu 2010] Wu, Z.; Li, D.; Gou, K. Overexpression of stearoyl-CoA desaturase-1 results in an increase of conjugated linoleic acid (CLA) and n-7 fatty acids in 293 cells (2010), Biochem. Biophys. Res. Commun., 398, 473-476.
[Ramtohul 2010] Ramtohul, Y.K.; Black, C.; Chan, C.C.; Crane, S.; Guay, J.; Guiral, S.; Huang, Z.; Oballa, R.; Xu, L.J.; Zhang, L.; Li, C.S. SAR and optimization of thiazole analogs as potent stearoyl-CoA desaturase inhibitors (2010), Bioorg. Med. Chem. Lett., 20, 1593-1597.
[Isabel 2011] Isabel, E.; Powell, D.A.; Black, W.C.; Chan, C.C.; Crane, S.; Gordon, R.; Guay, J.; Guiral, S.; Huang, Z.; Robichaud, J.; Skorey, K.; Tawa, P.; Xu, L.; Zhang, L.; Oballa, R. Biological activity and preclinical efficacy of azetidinyl pyridazines as potent systemically-distributed stearoyl-CoA desaturase inhibitors (2011), Bioorg. Med. Chem. Lett., 21, 479-483.
[Igal 2010] Igal, R.A. Stearoyl-CoA desaturase-1: a novel key player in the mechanisms of cell proliferation, programmed cell death and transformation to cancer (2010), Carcinogenesis, 31, 1509-1515.
[Su 2010] Su, C.; Gullberg, H.; Simko, H.; Luthman, M.; Edlund, P.O.; Lundbaeck, T. A novel assay of cellular stearoyl-CoA desaturase activity of primary rat hepatocytes by HPLC (2010), J. Chromatogr. B, 878, 2427-2432.
[Turyn 2010] Turyn, J.; Stojek, M.; Swierczynski, J. Up-regulation of stearoyl-CoA desaturase 1 and elongase 6 genes expression in rat lipogenic tissues by chronic food restriction and chronic food restriction/refeeding (2010), Mol. Cell. Biochem., 345, 181-188.
[Stamatikos 2013] Stamatikos, A.D.; Paton, C.M. Role of stearoyl-CoA desaturase-1 in skeletal muscle function and metabolism (2013), Am. J. Physiol. Endocrinol. Metab., 305, E767-E775.
[Alloatti 2011] Alloatti, A.; Gupta, S.; Gualdron-Lopez, M.; Nguewa, P.A.; Altabe, S.G.; Deumer, G.; Wallemacq, P.; Michels, P.A.; Uttaro, A.D. Stearoyl-CoA desaturase is an essential enzyme for the parasitic protist Trypanosoma brucei (2011), Biochem. Biophys. Res. Commun., 412, 286-290.
[Ramtohul 2011] Ramtohul, Y.K.; Powell, D.; Leclerc, J.P.; Leger, S.; Oballa, R.; Black, C.; Isabel, E.; Li, C.S.; Crane, S.; Robichaud, J.; Guay, J.; Guiral, S.; Zhang, L.; Huang, Z. Bicyclic heteroaryl inhibitors of stearoyl-CoA desaturase: from systemic to liver-targeting inhibitors (2011), Bioorg. Med. Chem. Lett., 21, 5692-5696.
[Matter 2013] Matter, H.; Zoller, G.; Herling, A.W.; Sanchez-Arias, J.A.; Philippo, C.; Namane, C.; Kohlmann, M.; Pfenninger, A.; Voss, M.D. Benzimidazole-carboxamides as potent and bioavailable stearoyl-CoA desaturase (SCD1) inhibitors from ligand-based virtual screening and chemical optimization (2013), Bioorg. Med. Chem. Lett., 23, 1817-1822.
[Yang 2013] Yang, S.M.; Tang, Y.; Zhang, R.; Lu, H.; Kuo, G.H.; Gaul, M.D.; Li, Y.; Ho, G.; Conway, J.G.; Liang, Y.; Lenhard, J.M.; Demarest, K.T.; Murray, W.V. 4-Bicyclic heteroaryl-piperidine derivatives as potent, orally bioavailable stearoyl-CoA desaturase-1 (SCD1) inhibitors. Part 1: urea-based analogs (2013), Bioorg. Med. Chem. Lett., 23, 6773-6776.
[Yang 2014] Yang, S.M.; Tang, Y.; Rano, T.; Lu, H.; Kuo, G.H.; Gaul, M.D.; Li, Y.; Ho, G.; Lang, W.; Conway, J.G.; Liang, Y.; Lenhard, J.M.; Demarest, K.T.; Murray, W.V. 4-Bicyclic heteroaryl-piperidine derivatives as potent, orally bioavailable stearoyl-CoA desaturase-1 (SCD1) inhibitors: Part 2. Pyridazine-based analogs (2014), Bioorg. Med. Chem. Lett., 24, 1437-1441.
[Nashed 2012] Nashed, M.; Chisholm, J.W.; Igal, R.A. Stearoyl-CoA desaturase activity modulates the activation of epidermal growth factor receptor in human lung cancer cells (2012), Exp. Biol. Med. (Maywood), 237, 1007-1017.
[Yokoyama 2012] Yokoyama, S.; Hosoi, T.; Ozawa, K. Stearoyl-CoA desaturase 1 (SCD1) is a key factor mediating diabetes in MyD88-deficient mice (2012), Gene, 497, 340-343.
[Sampath 2014] Sampath, H.; Ntambi, J.M. The role of Stearoyl-CoA desaturase-1 in skin integrity and whole body energy balance (2014), J. Biol. Chem., 289, 2482-2488.
[Takahashi 2013] Takahashi, H.; Nakayama, R.; Hayashi, S.; Nemoto, T.; Murase, Y.; Nomura, K.; Takahashi, T.; Kubo, K.; Marui, S.; Yasuhara, K.; Nakamura, T.; Sueo, T.; Takahashi, A.; Tsutsumiuchi, K.; Ohta, T.; Kawai, A.; Sugita, S.; Yamamoto, S.; Kobayashi, T.; Honda, H.; Yoshida, T.; Hasegawa, T. Macrophage migration inhibitory factor and stearoyl-CoA desaturase 1: potential prognostic markers for soft tissue sarcomas based on bioinformatics analyses (2013), PLoS ONE, 8, e78250.
[Koeberle 2016] Koeberle, A.; Loeser, K.; Thuermer, M. Stearoyl-CoA desaturase-1 and adaptive stress signaling (2016), Biochim. Biophys. Acta, 1861, 1719-1726 .
[Aardema 2017] Aardema, H.; van Tol, H.T.A.; Wubbolts, R.W.; Brouwers, J.F.H.M.; Gadella, B.M.; Roelen, B.A.J. Stearoyl-CoA desaturase activity in bovine cumulus cells protects the oocyte against saturated fatty acid stress (2017), Biol. Reprod., 96, 982-992 .
[Sun 2015] Sun, S.; Zhang, Z.; Pokrovskaia, N.; Chowdhury, S.; Jia, Q.; Chang, E.; Khakh, K.; Kwan, R.; McLaren, D.G.; Radomski, C.C.; Ratkay, L.G.; Fu, J.; Dales, N.A.; Winther, M.D. Discovery of triazolone derivatives as novel, potent stearoyl-CoA desaturase-1 (SCD1) inhibitors (2015), Bioorg. Med. Chem., 23, 455-465 .
[Iwai 2016] Iwai, T.; Kume, S.; Chin-Kanasaki, M.; Kuwagata, S.; Araki, H.; Takeda, N.; Sugaya, T.; Uzu, T.; Maegawa, H.; Araki, S.I. Stearoyl-CoA desaturase-1 protects cells against lipotoxicity-mediated apoptosis in proximal tubular cells (2016), Int. J. Mol. Sci., 17, E1868 .
[Ma 2017] Ma, M.K.F.; Lau, E.Y.T.; Leung, D.H.W.; Lo, J.; Ho, N.P.Y.; Cheng, L.K.W.; Ma, S.; Lin, C.H.; Copland, J.A.; Ding, J.; Lo, R.C.L.; Ng, I.O.L.; Lee, T.K.W. Stearoyl-CoA desaturase regulates sorafenib resistance via modulation of ER stress-induced differentiation (2017), J. Hepatol., 67, 979-990 .
[Jung 2016] Jung, W.; Kim, E.J.; Han, S.J.; Choi, H.G.; Kim, S. Characterization of stearoyl-CoA desaturases from a psychrophilic antarctic copepod, Tigriopus kingsejongensis (2016), Mar. Biotechnol., 18, 564-574 .
[Yang 2017] Yang, C.; Lim, W.; Bazer, F.W.; Song, G. Oleic acid stimulation of motility of human extravillous trophoblast cells is mediated by stearoyl-CoA desaturase-1 activity (2017), Mol. Hum. Reprod., 23, 755-770 .
[Bai 2015] Bai, Y.; McCoy, J.G.; Levin, E.J.; Sobrado, P.; Rajashankar, K.R.; Fox, B.G.; Zhou, M. X-ray structure of a mammalian stearoyl-CoA desaturase (2015), Nature, 524, 252-256 .
[Rodriguez-Cuenca 2016] Rodriguez-Cuenca, S.; Whyte, L.; Hagen, R.; Vidal-Puig, A.; Fuller, M. Stearoyl-CoA desaturase 1 Is a key determinant of membrane lipid composition in 3T3-L1 adipocytes (2016), PLoS ONE, 11, e0162047 .
[Poliakov 2017] Poliakov, E.; Samuel, W.; Duncan, T.; Gutierrez, D.B.; Mata, N.L.; Redmond, T.M. Inhibitory effects of fenretinide metabolites N-[4-methoxyphenyl]retinamide (MPR) and 4-oxo-N-(4-hydroxyphenyl)retinamide (3-keto-HPR) on fenretinide molecular targets beta-carotene oxygenase 1, stearoyl-CoA desaturase 1 and dihydroceramide DELTA4-desaturase 1 (2017), PLoS ONE, 12, e0176487 .
[Lyn 2014] Lyn, R.K.; Singaravelu, R.; Kargman, S.; OHara, S.; Chan, H.; Oballa, R.; Huang, Z.; Jones, D.M.; Ridsdale, A.; Russell, R.S.; Partridge, A.W.; Pezacki, J.P. Stearoyl-CoA desaturase inhibition blocks formation of hepatitis C virus-induced specialized membranes (2014), Sci. Rep., 4, 4549 .
[Chen 2016] Chen, L.; Ren, J.; Yang, L.; Li, Y.; Fu, J.; Li, Y.; Tian, Y.; Qiu, F.; Liu, Z.; Qiu, Y. Stearoyl-CoA desaturase-1 mediated cell apoptosis in colorectal cancer by promoting ceramide synthesis (2016), Sci. Rep., 6, 19665 .
[ALJohani 2017] ALJohani, A.M.; Syed, D.N.; Ntambi, J.M. Insights into stearoyl-CoA desaturase-1 regulation of systemic metabolism (2017), Trends Endocrinol. Metab., 28, 831-842 .